Compound: 6''-O-Carbamoylkanamycin A
KEGG compound C20699

## Properties
* Formula: C19H37N5O12
* Exact mass: 527.2439
* Mol weight: 527.5234

## Reactions
* O-Carbamoyladenylate + Kanamycin A <=> AMP + 6''-O-Carbamoylkanamycin A (R10544, EC 6.1.2.2)
* Kanamycin A + Carbamoyl phosphate + ATP + H2O <=> 6''-O-Carbamoylkanamycin A + AMP + Diphosphate + Orthophosphate (R10768, EC 6.1.2.2)

## Pathways
* Neomycin, kanamycin and gentamicin biosynthesis (map00524)
* Biosynthesis of secondary metabolites (map01110)

## Cross-references
* PubChem: 172232419
